Pathway: ubiquinone biosynthesis
Organism: Azorhizobium caulinodans (strain ATCC 43989 / DSM 5975 / JCM 20966 / LMG 6465 / NBRC 14845 / NCIMB 13405 / ORS 571)

Class: Cofactor biosynthesis

Member: Ubiquinone biosynthesis O-methyltransferase, gene ubiG (AZC_4300), UniProt A8HVC4, EC 2.1.1.222, 2.1.1.64
  a 3-demethylubiquinol + S-adenosyl-L-methionine = a ubiquinol + S-adenosyl-L-homocysteine + H(+) [RHEA:44380]
  a 3-(all-trans-polyprenyl)benzene-1,2-diol + S-adenosyl-L-methionine = a 2-methoxy-6-(all-trans-polyprenyl)phenol + S-adenosyl-L-homocysteine + H(+) [RHEA:31411]
  Function: O-methyltransferase that catalyzes the 2 O-methylation steps in the ubiquinone biosynthetic pathway.
  Evidence for the pathway: by sequence model
